UDP-D-galacturonate biosynthesis in an organism that the file does not name
Subsystem of OptFlux repository model iAK692, a genome-scale metabolic model of an organism that the file does not name. It holds 1 reaction and 1 gene.

reaction | equation | compartment | EC | gene rule | PMID
SP0658 | UDP-D-glucuronate <-> UDP-galacturonate | cytosol | 5.1.3.6 | SPLC1_S500600 | -